Reaction: O2 + 2,2'-Azino-bis(3-ethylbenzthiazoline-6-sulfonic acid) <-> 2 H2O + Oxidized 2,2'-azino-bis(3-ethylbenzthiazoline-6-sulfonic acid) (SABIO-RK) (part 1 of 4)

Achromobacter xylosoxidans: laccase (EC 1.10.3.2). Source: Production of polyextremotolerant laccase by Achromobacter xylosoxidans HWN16 and Citrobacter freundii LLJ16 (PMID 31016143).
  - O2 + 2,2'-Azino-bis(3-ethylbenzthiazoline-6-sulfonic acid) => H2O + Oxidized 2,2'-azino-bis(3-ethylbenzthiazoline-6-sulfonic acid); cofactor Cu2+; rate law Michaelis-Menten; pH 6, 30 °C; kcat/Km(2,2'-Azino-bis(3-ethylbenzthiazoline-6-sulfonic acid)) 1.1e+10 M^-1 s^-1, concentration(2,2'-Azino-bis(3-ethylbenzthiazoline-6-sulfonic acid)) 0 to 0.002 M, Km(2,2'-Azino-bis(3-ethylbenzthiazoline-6-sulfonic acid)) 6.25e-07 M, Vmax 0.006944 M s^-1 g^-1, kcat 6940 s^-1
Acidobacteriaceae: laccase (EC 1.10.3.2), A0A249JLA1. Source: The first acidobacterial laccase-like multicopper oxidase revealed by metagenomics shows high salt and thermo-tolerance (PMID 28589226).
  - O2 + 2,2'-Azino-bis(3-ethylbenzthiazoline-6-sulfonic acid) => Oxidized 2,2'-azino-bis(3-ethylbenzthiazoline-6-sulfonic acid) + H2O; cofactor Cu2+; rate law Michaelis-Menten; recombinant; pH 4, 25 °C; Km(2,2'-Azino-bis(3-ethylbenzthiazoline-6-sulfonic acid)) 0.00071 M, kcat 6 s^-1, concentration(2,2'-Azino-bis(3-ethylbenzthiazoline-6-sulfonic acid)) 0 to 0.02 M, kcat/Km(2,2'-Azino-bis(3-ethylbenzthiazoline-6-sulfonic acid)) 8450 M^-1 s^-1, concentration(Cu2+) 5e-05 M
Acinetobacter baumannii: laccase (EC 1.10.3.2), D0C997. Source: Multicopper oxidase of Acinetobacter baumannii: Assessing its role in metal homeostasis, stress management and virulence (PMID 32169492).
  - 2,2'-Azino-bis(3-ethylbenzthiazoline-6-sulfonic acid) + O2 => Oxidized 2,2'-azino-bis(3-ethylbenzthiazoline-6-sulfonic acid) + H2O; cofactor Cu2+; rate law Michaelis-Menten; recombinant; pH 6, 50 °C; concentration(unknown compound) 0.4 mg/ml, kcat 300 s^-1, kcat/Km(2,2'-Azino-bis(3-ethylbenzthiazoline-6-sulfonic acid)) 1.5e+05 M^-1 s^-1, concentration(Cu2+) 5e-05 M, Vmax 0.004167 mol s^-1 g^-1, Km(2,2'-Azino-bis(3-ethylbenzthiazoline-6-sulfonic acid)) 0.001987 M
Acremonium sp.: laccase (EC 1.10.3.2). Source: A novel laccase with urate oxidation activity from Lysobacter sp. T-15 (PMID 20675295).
  - O2 + 2,2'-Azino-bis(3-ethylbenzthiazoline-6-sulfonic acid) => Oxidized 2,2'-azino-bis(3-ethylbenzthiazoline-6-sulfonic acid) + H2O; cofactor Cu2+; rate law Michaelis-Menten; pH 4.6, 37 °C; Km(2,2'-Azino-bis(3-ethylbenzthiazoline-6-sulfonic acid)) 0.1 M, concentration(2,2'-Azino-bis(3-ethylbenzthiazoline-6-sulfonic acid)) 0.0002 to 0.005 M, Vmax 0.01 mol s^-1 g^-1, Vmax/Km(2,2'-Azino-bis(3-ethylbenzthiazoline-6-sulfonic acid)) 0.1 l g^-1 s^-1
Aeromonas hydrophila: laccase (EC 1.10.3.2), D5FL31. Source: Cloning, expression in Escherichia coli, and enzymatic properties of laccase from Aeromonas hydrophila WL-11 (PMID 20617743).
  - 2,2'-Azino-bis(3-ethylbenzthiazoline-6-sulfonic acid) + O2 => Oxidized 2,2'-azino-bis(3-ethylbenzthiazoline-6-sulfonic acid) + H2O; cofactor Cu2+; rate law Michaelis-Menten; recombinant; pH 3.6, 37 °C; concentration(2,2'-Azino-bis(3-ethylbenzthiazoline-6-sulfonic acid)) 1e-05 to 0.01 M, kcat/Km(2,2'-Azino-bis(3-ethylbenzthiazoline-6-sulfonic acid)) 8.721e+04 M^-1 s^-1, Km(2,2'-Azino-bis(3-ethylbenzthiazoline-6-sulfonic acid)) 0.00094 M, concentration(Cu2+) 0.0005 M, kcat 81.98 s^-1
Agaricus bisporus: laccase (EC 1.10.3.2). Source: Comparison of different microbial laccases as tools for industrial uses (PMID 26844639).
  - 2,2'-Azino-bis(3-ethylbenzthiazoline-6-sulfonic acid) + O2 => H2O + Oxidized 2,2'-azino-bis(3-ethylbenzthiazoline-6-sulfonic acid); tissue fruit body; rate law Michaelis-Menten; pH 5, 25 °C; Vmax 0.0001817 ± 1.167e-05 mol s^-1 g^-1, Vmax/Km(2,2'-Azino-bis(3-ethylbenzthiazoline-6-sulfonic acid)) 0.3333 ± 0.05 l g^-1 s^-1, concentration(2,2'-Azino-bis(3-ethylbenzthiazoline-6-sulfonic acid)) 2e-06 to 0.001 M, Km(2,2'-Azino-bis(3-ethylbenzthiazoline-6-sulfonic acid)) 0.000602 ± 0.00011 M
Alcaligenes faecalis: laccase (EC 1.10.3.2). Source: Isolation and characterization of an alkali and thermostable laccase from a novel Alcaligenes faecalis and its application in decolorization of synthetic dyes (PMID 31890646).
  - O2 + 2,2'-Azino-bis(3-ethylbenzthiazoline-6-sulfonic acid) => H2O + Oxidized 2,2'-azino-bis(3-ethylbenzthiazoline-6-sulfonic acid); cofactor Cu2+; rate law Michaelis-Menten; pH 5.5, 80 °C; kcat 1244 s^-1, Vmax 0.00166 katal l^-1, concentration(2,2'-Azino-bis(3-ethylbenzthiazoline-6-sulfonic acid)) 5e-05 to 0.0005 M, Km(2,2'-Azino-bis(3-ethylbenzthiazoline-6-sulfonic acid)) 0.0005 M
Alkalihalobacillus ligniniphilus: laccase (EC 1.10.3.2).
  - O2 + 2,2'-Azino-bis(3-ethylbenzthiazoline-6-sulfonic acid) => H2O + Oxidized 2,2'-azino-bis(3-ethylbenzthiazoline-6-sulfonic acid); cofactor Cu2+; rate law Michaelis-Menten; recombinant; pH 3, 37 °C; kcat/Km(2,2'-Azino-bis(3-ethylbenzthiazoline-6-sulfonic acid)) 9.543e+05 M^-1 s^-1, concentration(Cu2+) 0.005 M, Km(2,2'-Azino-bis(3-ethylbenzthiazoline-6-sulfonic acid)) 0.00144 M, Vmax 0.00229 M s^-1, concentration(unknown compound) 1.66e-06 M, kcat 1378 s^-1
Aquifex aeolicus: laccase (EC 1.10.3.2).
  - O2 + 2,2'-Azino-bis(3-ethylbenzthiazoline-6-sulfonic acid) => H2O + Oxidized 2,2'-azino-bis(3-ethylbenzthiazoline-6-sulfonic acid); rate law Michaelis-Menten; recombinant; pH 4, 40 °C; Vmax 3.667e-05 ± 1.667e-06 katal g^-1, kcat 2.2 ± 0.1 s^-1, Km(2,2'-Azino-bis(3-ethylbenzthiazoline-6-sulfonic acid)) 0.001 ± 0.0001 M, kcat/Km(2,2'-Azino-bis(3-ethylbenzthiazoline-6-sulfonic acid)) 3300 M^-1 s^-1, concentration(2,2'-Azino-bis(3-ethylbenzthiazoline-6-sulfonic acid)) 2e-05 to 0.003 M
  - 2,2'-Azino-bis(3-ethylbenzthiazoline-6-sulfonic acid) + O2 => H2O + Oxidized 2,2'-azino-bis(3-ethylbenzthiazoline-6-sulfonic acid)
  - O2 + 2,2'-Azino-bis(3-ethylbenzthiazoline-6-sulfonic acid) => Oxidized 2,2'-azino-bis(3-ethylbenzthiazoline-6-sulfonic acid) + H2O
  - O2 + 2,2'-Azino-bis(3-ethylbenzthiazoline-6-sulfonic acid) => H2O + Oxidized 2,2'-azino-bis(3-ethylbenzthiazoline-6-sulfonic acid)
  - 2,2'-Azino-bis(3-ethylbenzthiazoline-6-sulfonic acid) + O2 => Oxidized 2,2'-azino-bis(3-ethylbenzthiazoline-6-sulfonic acid) + H2O
Aquifex aeolicus: laccase (EC 1.10.3.2), sufI (O67206). Source: A robust metallo-oxidase from the hyperthermophilic bacterium Aquifex aeolicus (PMID 17451433).
  - 2,2'-Azino-bis(3-ethylbenzthiazoline-6-sulfonic acid) + O2 => Oxidized 2,2'-azino-bis(3-ethylbenzthiazoline-6-sulfonic acid) + H2O; rate law Michaelis-Menten; recombinant; pH 4, 40 °C; concentration(2,2'-Azino-bis(3-ethylbenzthiazoline-6-sulfonic acid)) 5e-05 to 0.0004 M, kcat 2.067 ± 0.08333 s^-1, Km(2,2'-Azino-bis(3-ethylbenzthiazoline-6-sulfonic acid)) 0.000128 ± 8e-06 M, kcat/Km(2,2'-Azino-bis(3-ethylbenzthiazoline-6-sulfonic acid)) 1.667e+04 M^-1 s^-1
  - O2 + 2,2'-Azino-bis(3-ethylbenzthiazoline-6-sulfonic acid) => Oxidized 2,2'-azino-bis(3-ethylbenzthiazoline-6-sulfonic acid) + H2O; cofactor Cu2+; rate law Michaelis-Menten; recombinant; pH 4, 40 °C; kcat/Km(2,2'-Azino-bis(3-ethylbenzthiazoline-6-sulfonic acid)) 3.167e+04 M^-1 s^-1, concentration(Cu2+) 0.0001 M, Km(2,2'-Azino-bis(3-ethylbenzthiazoline-6-sulfonic acid)) 5.9e-05 ± 9e-06 M, concentration(2,2'-Azino-bis(3-ethylbenzthiazoline-6-sulfonic acid)) 5e-05 to 0.0004 M, kcat 1.9 ± 0.06667 s^-1
  - O2 + 2,2'-Azino-bis(3-ethylbenzthiazoline-6-sulfonic acid) => H2O + Oxidized 2,2'-azino-bis(3-ethylbenzthiazoline-6-sulfonic acid)
  - O2 + 2,2'-Azino-bis(3-ethylbenzthiazoline-6-sulfonic acid) => Oxidized 2,2'-azino-bis(3-ethylbenzthiazoline-6-sulfonic acid) + H2O; cofactor Cu2+
Bacillus altitudinis: laccase (EC 1.10.3.2), A0A193DSS0. Source: Hydrogen Peroxide-Resistant CotA and YjqC of Bacillus altitudinis Spores Are a Promising Biocatalyst for Catalyzing Reduction of Sinapic Acid and Sinapine in Rapeseed Meal (PMID 27362423).
  - O2 + 2,2'-Azino-bis(3-ethylbenzthiazoline-6-sulfonic acid) => Oxidized 2,2'-azino-bis(3-ethylbenzthiazoline-6-sulfonic acid) + H2O; tissue spore; cofactor Cu2+; rate law Michaelis-Menten; pH 4, 80 °C; Km(2,2'-Azino-bis(3-ethylbenzthiazoline-6-sulfonic acid)) 8.8e-05 M, kcat 50.3 s^-1, Vmax 0.0008575 mol s^-1 g^-1, concentration(2,2'-Azino-bis(3-ethylbenzthiazoline-6-sulfonic acid)) 3e-05 to 0.00033 M, kcat/Km(2,2'-Azino-bis(3-ethylbenzthiazoline-6-sulfonic acid)) 5.7e+05 M^-1 s^-1
  - O2 + 2,2'-Azino-bis(3-ethylbenzthiazoline-6-sulfonic acid) => Oxidized 2,2'-azino-bis(3-ethylbenzthiazoline-6-sulfonic acid) + H2O; tissue spore; cofactor Cu2+; rate law Michaelis-Menten; pH 4.5, 85 °C; Km(2,2'-Azino-bis(3-ethylbenzthiazoline-6-sulfonic acid)) 0.000107 M, concentration(2,2'-Azino-bis(3-ethylbenzthiazoline-6-sulfonic acid)) 3e-05 to 0.00033 M, Vmax/Km(2,2'-Azino-bis(3-ethylbenzthiazoline-6-sulfonic acid)) 0.004333 l s^-1, Vmax 4.6e-07 mol/s
  - 2,2'-Azino-bis(3-ethylbenzthiazoline-6-sulfonic acid) + O2 => H2O + Oxidized 2,2'-azino-bis(3-ethylbenzthiazoline-6-sulfonic acid); tissue spore; inhibited by H2O2; cofactor Cu2+
Bacillus amyloliquefaciens: laccase (EC 1.10.3.2).
  - 2,2'-Azino-bis(3-ethylbenzthiazoline-6-sulfonic acid) + O2 => H2O + Oxidized 2,2'-azino-bis(3-ethylbenzthiazoline-6-sulfonic acid); cofactor Cu2+; rate law Michaelis-Menten; recombinant; pH 3, 55 °C; Km(2,2'-Azino-bis(3-ethylbenzthiazoline-6-sulfonic acid)) 0.0005072 M, kcat 3.72 s^-1, concentration(2,2'-Azino-bis(3-ethylbenzthiazoline-6-sulfonic acid)) 2.5e-05 to 0.00025 M, concentration(Cu2+) 0.001 M, kcat/Km(2,2'-Azino-bis(3-ethylbenzthiazoline-6-sulfonic acid)) 7330 M^-1 s^-1
  - 2,2'-Azino-bis(3-ethylbenzthiazoline-6-sulfonic acid) + O2 => Oxidized 2,2'-azino-bis(3-ethylbenzthiazoline-6-sulfonic acid) + H2O; cofactor Cu2+
  - O2 + 2,2'-Azino-bis(3-ethylbenzthiazoline-6-sulfonic acid) => Oxidized 2,2'-azino-bis(3-ethylbenzthiazoline-6-sulfonic acid) + H2O; cofactor Cu2+
  - 2,2'-Azino-bis(3-ethylbenzthiazoline-6-sulfonic acid) + O2 => H2O + Oxidized 2,2'-azino-bis(3-ethylbenzthiazoline-6-sulfonic acid); cofactor Cu2+
Bacillus amyloliquefaciens: laccase (EC 1.10.3.2), A0A6C0GY11. Source: Characterization and application of a novel laccase derived from Bacillus amyloliquefaciens (PMID 31759024).
  - 2,2'-Azino-bis(3-ethylbenzthiazoline-6-sulfonic acid) + O2 => H2O + Oxidized 2,2'-azino-bis(3-ethylbenzthiazoline-6-sulfonic acid); cofactor Cu2+; rate law Michaelis-Menten; recombinant; pH 5.5, 80 °C; concentration(2,2'-Azino-bis(3-ethylbenzthiazoline-6-sulfonic acid)) 0.006 M, kcat/Km(2,2'-Azino-bis(3-ethylbenzthiazoline-6-sulfonic acid)) 2530 M^-1 s^-1, kcat 4.8 s^-1, Vmax 8.317e-05 mol s^-1 g^-1, Km(2,2'-Azino-bis(3-ethylbenzthiazoline-6-sulfonic acid)) 0.0019 M
Bacillus amyloliquefaciens: laccase (EC 1.10.3.2), H8WGE8.
  - O2 + 2,2'-Azino-bis(3-ethylbenzthiazoline-6-sulfonic acid) => Oxidized 2,2'-azino-bis(3-ethylbenzthiazoline-6-sulfonic acid) + H2O; cofactor Cu2+; recombinant; pH 4, 30 °C; Km(2,2'-Azino-bis(3-ethylbenzthiazoline-6-sulfonic acid)) 0.0004368 ± 4.82e-05 M, kcat/Km(2,2'-Azino-bis(3-ethylbenzthiazoline-6-sulfonic acid)) 1.1e+05 M^-1 s^-1, specific enz. activity 0.001008 ± 1.167e-05 mol s^-1 g^-1, concentration(2,2'-Azino-bis(3-ethylbenzthiazoline-6-sulfonic acid)) 5e-05 to 0.001 M, kcat 50.1 ± 4.4 s^-1
  - 2,2'-Azino-bis(3-ethylbenzthiazoline-6-sulfonic acid) + O2 => H2O + Oxidized 2,2'-azino-bis(3-ethylbenzthiazoline-6-sulfonic acid); cofactor Cu2+
Bacillus amyloliquefaciens: laccase (EC 1.10.3.2), H8WGE8, H8WGE2. Source: High-level expression of Bacillus amyloliquefaciens laccase and construction of its chimeric variant with improved stability by domain substitution (PMID 31673777).
  - O2 + 2,2'-Azino-bis(3-ethylbenzthiazoline-6-sulfonic acid) => Oxidized 2,2'-azino-bis(3-ethylbenzthiazoline-6-sulfonic acid) + H2O; cofactor Cu2+
  values for mutant Lac3A/S, chimeric LacA (domain1 and 2)/LacS (domain 3) from Bacillus subtilis LS02, pH 4.0, 30.0 °C: Km(2,2'-Azino-bis(3-ethylbenzthiazoline-6-sulfonic acid)) 0.0003118 M, kcat(2,2'-Azino-bis(3-ethylbenzthiazoline-6-sulfonic acid)) 42 s^-1, kcat/Km(2,2'-Azino-bis(3-ethylbenzthiazoline-6-sulfonic acid)) 1.3e+05 M^-1 s^-1
Bacillus atrophaeus: laccase (EC 1.10.3.2). Source: Kinetic characterization of laccase from Bacillus atrophaeus, and its potential in juice clarification in free and immobilized forms (PMID 31463786).
  - O2 + 2,2'-Azino-bis(3-ethylbenzthiazoline-6-sulfonic acid) => Oxidized 2,2'-azino-bis(3-ethylbenzthiazoline-6-sulfonic acid) + H2O; cofactor Cu2+; rate law Michaelis-Menten; recombinant; pH 5.5, 35 °C; concentration(2,2'-Azino-bis(3-ethylbenzthiazoline-6-sulfonic acid)) 0.0001 to 0.0075 M, kcat/Km(2,2'-Azino-bis(3-ethylbenzthiazoline-6-sulfonic acid)) 1.51e+04 M^-1 s^-1, concentration(Cu2+) 0.001 M, concentration(unknown compound) 0.1 mg/ml, Vmax 6.933e-08 mol/s, kcat 21.46 s^-1, Km(2,2'-Azino-bis(3-ethylbenzthiazoline-6-sulfonic acid)) 0.00142 M
  - O2 + 2,2'-Azino-bis(3-ethylbenzthiazoline-6-sulfonic acid) => Oxidized 2,2'-azino-bis(3-ethylbenzthiazoline-6-sulfonic acid) + H2O; cofactor Cu2+; rate law Michaelis-Menten; recombinant; pH 5.5, 35 °C; concentration(Cu2+) 0.001 M, concentration(2,2'-Azino-bis(3-ethylbenzthiazoline-6-sulfonic acid)) 0.0001 to 0.0075 M, Km(2,2'-Azino-bis(3-ethylbenzthiazoline-6-sulfonic acid)) 0.00553 M, concentration(unknown compound) 0.1 mg/ml, kcat/Km(2,2'-Azino-bis(3-ethylbenzthiazoline-6-sulfonic acid)) 1160 M^-1 s^-1, kcat 6.41 s^-1, Vmax 2.067e-08 mol/s
Bacillus clausii: laccase (EC 1.10.3.2), cotA (Q5WEM6). Source: Biochemical properties and yields of diverse bacterial laccase-like multicopper oxidases expressed in Escherichia coli (PMID 26068013).
  - 2,2'-Azino-bis(3-ethylbenzthiazoline-6-sulfonic acid) + O2 => Oxidized 2,2'-azino-bis(3-ethylbenzthiazoline-6-sulfonic acid) + H2O; rate law Allosteric feedback inhibition; recombinant; pH 4, 30 °C; concentration(unknown compound) 0.0027 mg/ml, Km(2,2'-Azino-bis(3-ethylbenzthiazoline-6-sulfonic acid)) 0.000132 ± 1.1e-05 M, kcat 90 ± 2.3 s^-1, Ki(2,2'-Azino-bis(3-ethylbenzthiazoline-6-sulfonic acid)) 0.044 ± 0.0023 M, concentration(2,2'-Azino-bis(3-ethylbenzthiazoline-6-sulfonic acid)) 0 to 0.01 M
Bacillus coagulans: laccase (EC 1.10.3.2). Source: Biochemical properties and yields of diverse bacterial laccase-like multicopper oxidases expressed in Escherichia coli (PMID 26068013).
  - O2 + 2,2'-Azino-bis(3-ethylbenzthiazoline-6-sulfonic acid) => Oxidized 2,2'-azino-bis(3-ethylbenzthiazoline-6-sulfonic acid) + H2O; rate law Allosteric feedback inhibition; recombinant; pH 4, 30 °C; Ki(2,2'-Azino-bis(3-ethylbenzthiazoline-6-sulfonic acid)) 0.00094 ± 0.00011 M, concentration(2,2'-Azino-bis(3-ethylbenzthiazoline-6-sulfonic acid)) 0 to 0.01 M, concentration(unknown compound) 0.0017 mg/ml, kcat 69 ± 3.1 s^-1, Km(2,2'-Azino-bis(3-ethylbenzthiazoline-6-sulfonic acid)) 3.1e-05 ± 3e-06 M
Bacillus licheniformis: laccase (EC 1.10.3.2).
  - 2,2'-Azino-bis(3-ethylbenzthiazoline-6-sulfonic acid) + O2 => H2O + Oxidized 2,2'-azino-bis(3-ethylbenzthiazoline-6-sulfonic acid); cofactor Cu2+
Bacillus licheniformis: laccase (EC 1.10.3.2).
  - 2,2'-Azino-bis(3-ethylbenzthiazoline-6-sulfonic acid) + O2 => H2O + Oxidized 2,2'-azino-bis(3-ethylbenzthiazoline-6-sulfonic acid); rate law Michaelis-Menten; pH 5, 50 °C; Vmax 2.327e-08 mol/s, Km(2,2'-Azino-bis(3-ethylbenzthiazoline-6-sulfonic acid)) 0.0001845 M, kcat 102.1 s^-1, kcat/Km(2,2'-Azino-bis(3-ethylbenzthiazoline-6-sulfonic acid)) 5.53e+05 M^-1 s^-1
  - 2,2'-Azino-bis(3-ethylbenzthiazoline-6-sulfonic acid) + O2 => Oxidized 2,2'-azino-bis(3-ethylbenzthiazoline-6-sulfonic acid) + H2O; rate law Michaelis-Menten; pH 5, 50 °C; Vmax 2.09e-08 mol/s, Km(2,2'-Azino-bis(3-ethylbenzthiazoline-6-sulfonic acid)) 0.0002615 M, kcat/Km(2,2'-Azino-bis(3-ethylbenzthiazoline-6-sulfonic acid)) 3.94e+05 M^-1 s^-1, kcat 103 s^-1
Bacillus licheniformis: laccase (EC 1.10.3.2). Source: CotA laccase, a novel aflatoxin oxidase from Bacillus licheniformis, transforms aflatoxin B1 to aflatoxin Q1 and epi-aflatoxin Q1 (PMID 32387986).
  - O2 + 2,2'-Azino-bis(3-ethylbenzthiazoline-6-sulfonic acid) => H2O + Oxidized 2,2'-azino-bis(3-ethylbenzthiazoline-6-sulfonic acid); rate law Michaelis-Menten; recombinant; pH 4.2, 22 °C; Km(2,2'-Azino-bis(3-ethylbenzthiazoline-6-sulfonic acid)) 3.49e-05 M, concentration(2,2'-Azino-bis(3-ethylbenzthiazoline-6-sulfonic acid)) 5e-06 to 0.001 M, kcat 9.4 s^-1
Bacillus licheniformis: laccase (EC 1.10.3.2), A0A0A6ZHX8. Source: Rational design toward developing a more efficient laccase: Catalytic efficiency and selectivity (PMID 29425870).
  - O2 + 2,2'-Azino-bis(3-ethylbenzthiazoline-6-sulfonic acid) => Oxidized 2,2'-azino-bis(3-ethylbenzthiazoline-6-sulfonic acid) + H2O; rate law Michaelis-Menten; recombinant; pH 4, 25 °C; kcat/Km(2,2'-Azino-bis(3-ethylbenzthiazoline-6-sulfonic acid)) 1.28e+07 M^-1 s^-1, kcat 83 s^-1, concentration(2,2'-Azino-bis(3-ethylbenzthiazoline-6-sulfonic acid)) 0 to 0.004 M, Km(2,2'-Azino-bis(3-ethylbenzthiazoline-6-sulfonic acid)) 6.5e-06 ± 2e-07 M
Bacillus licheniformis: laccase (EC 1.10.3.2), cotA (H8WGE4).
  - 2,2'-Azino-bis(3-ethylbenzthiazoline-6-sulfonic acid) + O2 => Oxidized 2,2'-azino-bis(3-ethylbenzthiazoline-6-sulfonic acid) + H2O; cofactor Cu2+
Bacillus licheniformis: laccase (EC 1.10.3.2), cotA (H8WGE4). Source: Cloning and expression of thermo-alkali-stable laccase of Bacillus licheniformis in Pichia pastoris and its characterization (PMID 23500563).
  - O2 + 2,2'-Azino-bis(3-ethylbenzthiazoline-6-sulfonic acid) => Oxidized 2,2'-azino-bis(3-ethylbenzthiazoline-6-sulfonic acid) + H2O; cofactor Cu2+; recombinant; pH 4.2, 30 °C; concentration(2,2'-Azino-bis(3-ethylbenzthiazoline-6-sulfonic acid)) 1e-05 to 0.001 M, Km(2,2'-Azino-bis(3-ethylbenzthiazoline-6-sulfonic acid)) 4.4e-05 M, kcat 5.6 s^-1
Bacillus licheniformis: laccase (EC 1.10.3.2), cotA (H8WGE4). Source: Comparison of different microbial laccases as tools for industrial uses (PMID 26844639).
  - O2 + 2,2'-Azino-bis(3-ethylbenzthiazoline-6-sulfonic acid) => Oxidized 2,2'-azino-bis(3-ethylbenzthiazoline-6-sulfonic acid) + H2O; cofactor Cu2+; rate law Michaelis-Menten; recombinant; pH 5, 25 °C; Vmax/Km(2,2'-Azino-bis(3-ethylbenzthiazoline-6-sulfonic acid)) 27 ± 4.167 l g^-1 s^-1, Vmax 0.0003833 ± 3.333e-06 mol s^-1 g^-1, concentration(2,2'-Azino-bis(3-ethylbenzthiazoline-6-sulfonic acid)) 2e-06 to 0.001 M, Km(2,2'-Azino-bis(3-ethylbenzthiazoline-6-sulfonic acid)) 1.4e-05 ± 2e-06 M
Bacillus licheniformis: laccase (EC 1.10.3.2), cotA (Q65MU7). Source: Cloning and characterization of a new laccase from Bacillus licheniformis catalyzing dimerization of phenolic acids (PMID 18330561).
  - O2 + 2,2'-Azino-bis(3-ethylbenzthiazoline-6-sulfonic acid) => Oxidized 2,2'-azino-bis(3-ethylbenzthiazoline-6-sulfonic acid) + H2O; cofactor Cu2+; rate law Michaelis-Menten; recombinant; pH 4, 22 °C; concentration(2,2'-Azino-bis(3-ethylbenzthiazoline-6-sulfonic acid)) 5e-06 to 0.0005 M, Km(2,2'-Azino-bis(3-ethylbenzthiazoline-6-sulfonic acid)) 6.5e-06 ± 2e-07 M, kcat 83 s^-1
Bacillus licheniformis: laccase (EC 1.10.3.2), cotA (Q65MU7). Source: Improving the functional expression of a Bacillus licheniformis laccase by random and site-directed mutagenesis (PMID 19236694).
  - O2 + 2,2'-Azino-bis(3-ethylbenzthiazoline-6-sulfonic acid) => H2O + Oxidized 2,2'-azino-bis(3-ethylbenzthiazoline-6-sulfonic acid); cofactor Cu2+; rate law Michaelis-Menten; recombinant; pH 4, 22 °C; Vmax/Km(2,2'-Azino-bis(3-ethylbenzthiazoline-6-sulfonic acid)) 41 l g^-1 s^-1, concentration(2,2'-Azino-bis(3-ethylbenzthiazoline-6-sulfonic acid)) 5e-06 to 0.0005 M, Vmax 0.0002667 ± 3.333e-06 mol s^-1 g^-1, Km(2,2'-Azino-bis(3-ethylbenzthiazoline-6-sulfonic acid)) 6.5e-06 ± 2e-07 M
  - O2 + 2,2'-Azino-bis(3-ethylbenzthiazoline-6-sulfonic acid) => H2O + Oxidized 2,2'-azino-bis(3-ethylbenzthiazoline-6-sulfonic acid); cofactor Cu2+
  - 2,2'-Azino-bis(3-ethylbenzthiazoline-6-sulfonic acid) + O2 => Oxidized 2,2'-azino-bis(3-ethylbenzthiazoline-6-sulfonic acid) + H2O; cofactor Cu2+
  - O2 + 2,2'-Azino-bis(3-ethylbenzthiazoline-6-sulfonic acid) => Oxidized 2,2'-azino-bis(3-ethylbenzthiazoline-6-sulfonic acid) + H2O; cofactor Cu2+
Bacillus pumilus: laccase (EC 1.10.3.2). Source: Bacillus pumilus laccase: a heat stable enzyme with a wide substrate spectrum (PMID 21266052).
  - 2,2'-Azino-bis(3-ethylbenzthiazoline-6-sulfonic acid) + O2 => H2O + Oxidized 2,2'-azino-bis(3-ethylbenzthiazoline-6-sulfonic acid); cofactor Cu2+; rate law Michaelis-Menten; recombinant; pH 4, 25 °C; concentration(2,2'-Azino-bis(3-ethylbenzthiazoline-6-sulfonic acid)) 6e-07 to 0.01 M, Km(2,2'-Azino-bis(3-ethylbenzthiazoline-6-sulfonic acid)) 8e-05 ± 4e-06 M, kcat 291 ± 2.7 s^-1
Bacillus pumilus: laccase (EC 1.10.3.2). Source: Bilirubin oxidase from Bacillus pumilus: a promising enzyme for the elaboration of efficient cathodes in biofuel cells (PMID 22410485).
  - 2,2'-Azino-bis(3-ethylbenzthiazoline-6-sulfonic acid) + O2 => Oxidized 2,2'-azino-bis(3-ethylbenzthiazoline-6-sulfonic acid) + H2O; rate law Michaelis-Menten; recombinant; pH 3.2, 37 °C; kcat 391 s^-1, concentration(2,2'-Azino-bis(3-ethylbenzthiazoline-6-sulfonic acid)) 2.5e-06 to 0.005 M, Km(2,2'-Azino-bis(3-ethylbenzthiazoline-6-sulfonic acid)) 3.17e-05 M
Bacillus pumilus: laccase (EC 1.10.3.2). Source: Engineered Bacillus pumilus laccase-like multi- copper oxidase for enhanced oxidation of the lignin model compound guaiacol (PMID 28482039).
  - O2 + 2,2'-Azino-bis(3-ethylbenzthiazoline-6-sulfonic acid) => H2O + Oxidized 2,2'-azino-bis(3-ethylbenzthiazoline-6-sulfonic acid); rate law Michaelis-Menten; recombinant; pH 4, 21 °C; kcat/Km(2,2'-Azino-bis(3-ethylbenzthiazoline-6-sulfonic acid)) 3.83e+05 M^-1 s^-1, concentration(2,2'-Azino-bis(3-ethylbenzthiazoline-6-sulfonic acid)) 0 to 0.005 M, Vmax 1.183e-11 ± 1.667e-13 mol/s, Km(2,2'-Azino-bis(3-ethylbenzthiazoline-6-sulfonic acid)) 0.00011 ± 1e-05 M, kcat 42.2 s^-1
  - O2 + 2,2'-Azino-bis(3-ethylbenzthiazoline-6-sulfonic acid) => H2O + Oxidized 2,2'-azino-bis(3-ethylbenzthiazoline-6-sulfonic acid)
  - 2,2'-Azino-bis(3-ethylbenzthiazoline-6-sulfonic acid) + O2 => Oxidized 2,2'-azino-bis(3-ethylbenzthiazoline-6-sulfonic acid) + H2O
Bacillus pumilus: laccase (EC 1.10.3.2), A0A0G2QNK1. Source: Improving the catalytic efficiency of Bacillus pumilus CotA-laccase by site-directed mutagenesis (PMID 27826721).
  - 2,2'-Azino-bis(3-ethylbenzthiazoline-6-sulfonic acid) + O2 => Oxidized 2,2'-azino-bis(3-ethylbenzthiazoline-6-sulfonic acid) + H2O; cofactor Cu2+; rate law Michaelis-Menten; recombinant; pH 3.5, 50 °C; kcat 38.61 s^-1, kcat/Km(2,2'-Azino-bis(3-ethylbenzthiazoline-6-sulfonic acid)) 1.532e+05 M^-1 s^-1, Km(2,2'-Azino-bis(3-ethylbenzthiazoline-6-sulfonic acid)) 0.000252 M
  - O2 + 2,2'-Azino-bis(3-ethylbenzthiazoline-6-sulfonic acid) => H2O + Oxidized 2,2'-azino-bis(3-ethylbenzthiazoline-6-sulfonic acid); cofactor Cu2+
  - 2,2'-Azino-bis(3-ethylbenzthiazoline-6-sulfonic acid) + O2 => Oxidized 2,2'-azino-bis(3-ethylbenzthiazoline-6-sulfonic acid) + H2O; cofactor Cu2+
  - 2,2'-Azino-bis(3-ethylbenzthiazoline-6-sulfonic acid) + O2 => H2O + Oxidized 2,2'-azino-bis(3-ethylbenzthiazoline-6-sulfonic acid); cofactor Cu2+
  - O2 + 2,2'-Azino-bis(3-ethylbenzthiazoline-6-sulfonic acid) => Oxidized 2,2'-azino-bis(3-ethylbenzthiazoline-6-sulfonic acid) + H2O; cofactor Cu2+
Bacillus pumilus: laccase (EC 1.10.3.2), A0A0G2QNK1. Source: Functional expression enhancement of Bacillus pumilus CotA-laccase mutant WLF through site- directed mutagenesis (PMID 29224621).
  - 2,2'-Azino-bis(3-ethylbenzthiazoline-6-sulfonic acid) + O2 => Oxidized 2,2'-azino-bis(3-ethylbenzthiazoline-6-sulfonic acid) + H2O; rate law Michaelis-Menten; recombinant; pH 3.6, 50 °C; kcat/Km(2,2'-Azino-bis(3-ethylbenzthiazoline-6-sulfonic acid)) 1.579e+05 M^-1 s^-1, kcat 40.04 s^-1, Km(2,2'-Azino-bis(3-ethylbenzthiazoline-6-sulfonic acid)) 0.0002536 M, concentration(2,2'-Azino-bis(3-ethylbenzthiazoline-6-sulfonic acid)) 1e-05 to 0.001 M
  - 2,2'-Azino-bis(3-ethylbenzthiazoline-6-sulfonic acid) + O2 => Oxidized 2,2'-azino-bis(3-ethylbenzthiazoline-6-sulfonic acid) + H2O
  - O2 + 2,2'-Azino-bis(3-ethylbenzthiazoline-6-sulfonic acid) => H2O + Oxidized 2,2'-azino-bis(3-ethylbenzthiazoline-6-sulfonic acid)
  - O2 + 2,2'-Azino-bis(3-ethylbenzthiazoline-6-sulfonic acid) => Oxidized 2,2'-azino-bis(3-ethylbenzthiazoline-6-sulfonic acid) + H2O
Bacillus pumilus: laccase (EC 1.10.3.2), A0A0G2QNK1. Source: Rational design toward developing a more efficient laccase: Catalytic efficiency and selectivity (PMID 29425870).
  - 2,2'-Azino-bis(3-ethylbenzthiazoline-6-sulfonic acid) + O2 => H2O + Oxidized 2,2'-azino-bis(3-ethylbenzthiazoline-6-sulfonic acid); rate law Michaelis-Menten; recombinant; pH 4, 25 °C; Km(2,2'-Azino-bis(3-ethylbenzthiazoline-6-sulfonic acid)) 8e-05 ± 4e-06 M, kcat/Km(2,2'-Azino-bis(3-ethylbenzthiazoline-6-sulfonic acid)) 3.6e+06 M^-1 s^-1, concentration(2,2'-Azino-bis(3-ethylbenzthiazoline-6-sulfonic acid)) 0 to 0.004 M, kcat 291 ± 2.7 s^-1
Bacillus pumilus: laccase (EC 1.10.3.2), A0A0G2QNK1. Source: Enhancement in catalytic activity of CotA-laccase from Bacillus pumilus W3 via site-directed mutagenesis (PMID 31672431).
  - O2 + 2,2'-Azino-bis(3-ethylbenzthiazoline-6-sulfonic acid) => H2O + Oxidized 2,2'-azino-bis(3-ethylbenzthiazoline-6-sulfonic acid); rate law Michaelis-Menten; recombinant; pH 3.5, 50 °C; Km(2,2'-Azino-bis(3-ethylbenzthiazoline-6-sulfonic acid)) 0.000241 M, kcat/Km(2,2'-Azino-bis(3-ethylbenzthiazoline-6-sulfonic acid)) 1.67e+05 M^-1 s^-1, kcat 40.26 s^-1, concentration(2,2'-Azino-bis(3-ethylbenzthiazoline-6-sulfonic acid)) 2e-05 to 0.0005 M
  - 2,2'-Azino-bis(3-ethylbenzthiazoline-6-sulfonic acid) + O2 => Oxidized 2,2'-azino-bis(3-ethylbenzthiazoline-6-sulfonic acid) + H2O
  - 2,2'-Azino-bis(3-ethylbenzthiazoline-6-sulfonic acid) + O2 => H2O + Oxidized 2,2'-azino-bis(3-ethylbenzthiazoline-6-sulfonic acid)
  - O2 + 2,2'-Azino-bis(3-ethylbenzthiazoline-6-sulfonic acid) => Oxidized 2,2'-azino-bis(3-ethylbenzthiazoline-6-sulfonic acid) + H2O
Bacillus pumilus: laccase (EC 1.10.3.2), A0A0G2QNK1. Source: Enhancing the decolorization activity of Bacillus pumilus W3 CotA-laccase to Reactive Black 5 by site- saturation mutagenesis (PMID 32918582).
  - O2 + 2,2'-Azino-bis(3-ethylbenzthiazoline-6-sulfonic acid) => H2O + Oxidized 2,2'-azino-bis(3-ethylbenzthiazoline-6-sulfonic acid); rate law Michaelis-Menten; recombinant; pH 3.6, 50 °C; kcat 40.11 s^-1, kcat/Km(2,2'-Azino-bis(3-ethylbenzthiazoline-6-sulfonic acid)) 1.585e+05 M^-1 s^-1, concentration(2,2'-Azino-bis(3-ethylbenzthiazoline-6-sulfonic acid)) 1e-05 to 0.001 M, Km(2,2'-Azino-bis(3-ethylbenzthiazoline-6-sulfonic acid)) 0.000253 M
  - 2,2'-Azino-bis(3-ethylbenzthiazoline-6-sulfonic acid) + O2 => H2O + Oxidized 2,2'-azino-bis(3-ethylbenzthiazoline-6-sulfonic acid)
  - O2 + 2,2'-Azino-bis(3-ethylbenzthiazoline-6-sulfonic acid) => H2O + Oxidized 2,2'-azino-bis(3-ethylbenzthiazoline-6-sulfonic acid)
  - O2 + 2,2'-Azino-bis(3-ethylbenzthiazoline-6-sulfonic acid) => Oxidized 2,2'-azino-bis(3-ethylbenzthiazoline-6-sulfonic acid) + H2O
  - 2,2'-Azino-bis(3-ethylbenzthiazoline-6-sulfonic acid) + O2 => Oxidized 2,2'-azino-bis(3-ethylbenzthiazoline-6-sulfonic acid) + H2O
Bacillus pumilus: laccase (EC 1.10.3.2), I3RYX9. Source: In-Vitro Refolding and Characterization of Recombinant Laccase (CotA) From Bacillus pumilus MK001 and Its Potential for Phenolics Degradation (PMID 27771851).
  - 2,2'-Azino-bis(3-ethylbenzthiazoline-6-sulfonic acid) + O2 => Oxidized 2,2'-azino-bis(3-ethylbenzthiazoline-6-sulfonic acid) + H2O; cofactor Cu2+; recombinant; pH 5, 30 °C; kcat 377 ± 3 s^-1, Vmax 0.002564 M s^-1 g^-1, concentration(2,2'-Azino-bis(3-ethylbenzthiazoline-6-sulfonic acid)) 1e-05 to 0.01 M, Km(2,2'-Azino-bis(3-ethylbenzthiazoline-6-sulfonic acid)) 0.0001329 ± 5e-06 M
Bacillus pumilus: laccase (EC 1.10.3.2), cotA (I3XLC2). Source: CotA, a multicopper oxidase from Bacillus pumilus WH4, exhibits manganese-oxidase activity (PMID 23577125).
  - O2 + 2,2'-Azino-bis(3-ethylbenzthiazoline-6-sulfonic acid) => Oxidized 2,2'-azino-bis(3-ethylbenzthiazoline-6-sulfonic acid) + H2O; cofactor Cu2+; rate law Michaelis-Menten; recombinant; pH 4, 22 °C; Vmax 2.033e-08 ± 8.333e-10 M s^-1, kcat 0.16 ± 0.01 s^-1, concentration(2,2'-Azino-bis(3-ethylbenzthiazoline-6-sulfonic acid)) 2e-05 to 0.00046 M, Km(2,2'-Azino-bis(3-ethylbenzthiazoline-6-sulfonic acid)) 3.524e-05 ± 3.17e-06 M, concentration(unknown compound) 1.3e-07 M
Bacillus pumilus: bilirubin oxidase (EC 1.3.3.5), BPUM_0542 (A8FAG9). Source: Increasing the catalytic activity of Bilirubin oxidase from Bacillus pumilus: Importance of host strain and chaperones proteins (PMID 27165502).
  - O2 + 2,2'-Azino-bis(3-ethylbenzthiazoline-6-sulfonic acid) => H2O + Oxidized 2,2'-azino-bis(3-ethylbenzthiazoline-6-sulfonic acid); rate law Michaelis-Menten; recombinant; pH 4, 37 °C; concentration(unknown compound) 1e-10 to 6e-10 M, concentration(2,2'-Azino-bis(3-ethylbenzthiazoline-6-sulfonic acid)) 5e-06 to 0.005 M, Km(2,2'-Azino-bis(3-ethylbenzthiazoline-6-sulfonic acid)) 8.7e-05 ± 9e-06 M, kcat 716 ± 18 s^-1
Bacillus sp.: laccase (EC 1.10.3.2).
  - 2,2'-Azino-bis(3-ethylbenzthiazoline-6-sulfonic acid) + O2 => H2O + Oxidized 2,2'-azino-bis(3-ethylbenzthiazoline-6-sulfonic acid); cofactor Cu2+; rate law Michaelis-Menten; pH 5, 22 °C; kcat 309 s^-1, kcat/Km(2,2'-Azino-bis(3-ethylbenzthiazoline-6-sulfonic acid)) 2.32e+06 M^-1 s^-1, Km(2,2'-Azino-bis(3-ethylbenzthiazoline-6-sulfonic acid)) 0.0001327 M, Vmax 1.167e-10 mol/s, concentration(2,2'-Azino-bis(3-ethylbenzthiazoline-6-sulfonic acid)) 0 to 0.00133 M
Bacillus sp.: laccase (EC 1.10.3.2), A0A1L2YVJ3. Source: A non-blue laccase of Bacillus sp. GZB displays manganese-oxidase activity: A study of laccase characterization, Mn(II) oxidation and prediction of Mn(II) oxidation mechanism (PMID 32443277).
  - 2,2'-Azino-bis(3-ethylbenzthiazoline-6-sulfonic acid) + O2 => H2O + Oxidized 2,2'-azino-bis(3-ethylbenzthiazoline-6-sulfonic acid); cofactor Cu2+; rate law Michaelis-Menten; recombinant; pH 6.8, 50 °C; concentration(unknown compound) 0.00021 mg/ml, concentration(2,2'-Azino-bis(3-ethylbenzthiazoline-6-sulfonic acid)) 1e-05 to 0.0001 M, kcat 77.9 s^-1, Km(2,2'-Azino-bis(3-ethylbenzthiazoline-6-sulfonic acid)) 0.0001878 M
Bacillus sp.: laccase (EC 1.10.3.2), A0A222C745. Source: Overexpression of a Laccase with Dye Decolorization Activity from Bacillus sp. Induced in Escherichia coli (PMID 28858869).
  - O2 + 2,2'-Azino-bis(3-ethylbenzthiazoline-6-sulfonic acid) => Oxidized 2,2'-azino-bis(3-ethylbenzthiazoline-6-sulfonic acid) + H2O; recombinant; pH 4.6, 40 °C; concentration(2,2'-Azino-bis(3-ethylbenzthiazoline-6-sulfonic acid)) 2e-05 to 0.002 M, kcat/Km(2,2'-Azino-bis(3-ethylbenzthiazoline-6-sulfonic acid)) 2.32e+06 M^-1 s^-1, kcat 72.6 s^-1, Km(2,2'-Azino-bis(3-ethylbenzthiazoline-6-sulfonic acid)) 3.12e-05 M
Bacillus sp. HR03: laccase (EC 1.10.3.2), cotA (B9W2C5).
  - 2,2'-Azino-bis(3-ethylbenzthiazoline-6-sulfonic acid) + O2 => H2O + Oxidized 2,2'-azino-bis(3-ethylbenzthiazoline-6-sulfonic acid); recombinant; pH 4, 22 °C; concentration(unknown compound) 0.001 mg/ml, kcat/Km(2,2'-Azino-bis(3-ethylbenzthiazoline-6-sulfonic acid)) 3.2e+05 M^-1 s^-1, Km(2,2'-Azino-bis(3-ethylbenzthiazoline-6-sulfonic acid)) 0.0001419 ± 7.5e-06 M, kcat 45.8 ± 1 s^-1, concentration(2,2'-Azino-bis(3-ethylbenzthiazoline-6-sulfonic acid)) 0 to 0.004 M
  - O2 + 2,2'-Azino-bis(3-ethylbenzthiazoline-6-sulfonic acid) => Oxidized 2,2'-azino-bis(3-ethylbenzthiazoline-6-sulfonic acid) + H2O; recombinant; pH 4, 22 °C; Km(2,2'-Azino-bis(3-ethylbenzthiazoline-6-sulfonic acid)) 0.0001345 ± 1.8e-06 M, concentration(2,2'-Azino-bis(3-ethylbenzthiazoline-6-sulfonic acid)) 0 to 0.004 M, kcat 16.4 ± 0.8 s^-1, concentration(unknown compound) 0.001 mg/ml, kcat/Km(2,2'-Azino-bis(3-ethylbenzthiazoline-6-sulfonic acid)) 1.2e+05 M^-1 s^-1
  - 2,2'-Azino-bis(3-ethylbenzthiazoline-6-sulfonic acid) + O2 => H2O + Oxidized 2,2'-azino-bis(3-ethylbenzthiazoline-6-sulfonic acid); recombinant; pH 4, 22 °C; kcat/Km(2,2'-Azino-bis(3-ethylbenzthiazoline-6-sulfonic acid)) 1.2e+05 M^-1 s^-1, concentration(unknown compound) 0.001 mg/ml, Km(2,2'-Azino-bis(3-ethylbenzthiazoline-6-sulfonic acid)) 0.0001555 ± 1e-06 M, kcat 18.7 ± 2 s^-1, concentration(2,2'-Azino-bis(3-ethylbenzthiazoline-6-sulfonic acid)) 0 to 0.004 M
  - 2,2'-Azino-bis(3-ethylbenzthiazoline-6-sulfonic acid) + O2 => H2O + Oxidized 2,2'-azino-bis(3-ethylbenzthiazoline-6-sulfonic acid); recombinant; pH 4, 22 °C; kcat 19.7 ± 2 s^-1, concentration(2,2'-Azino-bis(3-ethylbenzthiazoline-6-sulfonic acid)) 0 to 0.004 M, concentration(unknown compound) 0.001 mg/ml, kcat/Km(2,2'-Azino-bis(3-ethylbenzthiazoline-6-sulfonic acid)) 1.1e+05 M^-1 s^-1, Km(2,2'-Azino-bis(3-ethylbenzthiazoline-6-sulfonic acid)) 0.0001837 ± 5e-07 M
  - 2,2'-Azino-bis(3-ethylbenzthiazoline-6-sulfonic acid) + O2 => Oxidized 2,2'-azino-bis(3-ethylbenzthiazoline-6-sulfonic acid) + H2O
  - 2,2'-Azino-bis(3-ethylbenzthiazoline-6-sulfonic acid) + O2 => H2O + Oxidized 2,2'-azino-bis(3-ethylbenzthiazoline-6-sulfonic acid)
  - O2 + 2,2'-Azino-bis(3-ethylbenzthiazoline-6-sulfonic acid) => Oxidized 2,2'-azino-bis(3-ethylbenzthiazoline-6-sulfonic acid) + H2O
  - O2 + 2,2'-Azino-bis(3-ethylbenzthiazoline-6-sulfonic acid) => H2O + Oxidized 2,2'-azino-bis(3-ethylbenzthiazoline-6-sulfonic acid)
Bacillus sp. HR03: laccase (EC 1.10.3.2), cotA (B9W2C5). Source: Enhanced expression of a recombinant bacterial laccase at low temperature and microaerobic conditions: purification and biochemical characterization (PMID 20473548).
  - 2,2'-Azino-bis(3-ethylbenzthiazoline-6-sulfonic acid) + O2 => Oxidized 2,2'-azino-bis(3-ethylbenzthiazoline-6-sulfonic acid) + H2O; cofactor Cu2+; rate law Michaelis-Menten; recombinant; pH 4, 22 °C; Km(2,2'-Azino-bis(3-ethylbenzthiazoline-6-sulfonic acid)) 0.000535 M, concentration(2,2'-Azino-bis(3-ethylbenzthiazoline-6-sulfonic acid)) 0.0001 to 0.002 M, kcat/Km(2,2'-Azino-bis(3-ethylbenzthiazoline-6-sulfonic acid)) 2.4e+05 M^-1 s^-1, kcat 127 s^-1
Bacillus sp. HR03: laccase (EC 1.10.3.2), cotA (B9W2C5). Source: Enhancement of catalysis and functional expression of a bacterial laccase by single amino acid replacement (PMID 23707861).
  - 2,2'-Azino-bis(3-ethylbenzthiazoline-6-sulfonic acid) + O2 => H2O + Oxidized 2,2'-azino-bis(3-ethylbenzthiazoline-6-sulfonic acid); cofactor Cu2+
  - 2,2'-Azino-bis(3-ethylbenzthiazoline-6-sulfonic acid) + O2 => Oxidized 2,2'-azino-bis(3-ethylbenzthiazoline-6-sulfonic acid) + H2O; cofactor Cu2+
  - O2 + 2,2'-Azino-bis(3-ethylbenzthiazoline-6-sulfonic acid) => Oxidized 2,2'-azino-bis(3-ethylbenzthiazoline-6-sulfonic acid) + H2O; cofactor Cu2+
  - 2,2'-Azino-bis(3-ethylbenzthiazoline-6-sulfonic acid) + O2 => H2O + Oxidized 2,2'-azino-bis(3-ethylbenzthiazoline-6-sulfonic acid); cofactor Cu2+; rate law Michaelis-Menten; recombinant; pH 4, 22 °C; kcat/Km(2,2'-Azino-bis(3-ethylbenzthiazoline-6-sulfonic acid)) 1440 M^-1 s^-1, Km(2,2'-Azino-bis(3-ethylbenzthiazoline-6-sulfonic acid)) 0.104 ± 0.005 M, kcat 150 ± 7 s^-1